Pathway figure: Clinical implications of PTEN loss in prostate cancer
Paper: Clinical implications of PTEN loss in prostate cancer. Tamara Jamaspishvili, et al. Nat Rev Urol. ;15(4):222-234. PMC7472658, F6
Automatic matches of the figure's words to Homo sapiens gene names (unchecked): IRS1, PTEN, TSC2, TSC1, MTOR, RHEB, RICTOR

Caption: PI3K inhibitors (GDC-0980, BKM120), combined PI3K/mTOR inhibitors (BEZ235), mTORC1 inhibitors (RAD001) and mTOR kinase inhibitors (CC-115) have been used in clinical trials in combination with novel and conventional androgen deprivation therapies. Whereas some trials have been largely negative (BKM-120) or poorly tolerated (BEZ235), others are promising and suggest that PTEN status might be a useful predictive biomarker for response in some contexts (eg, GDC-0068 or ipatasertib).
